MNXR169473: reaction in the MetaNetX namespace

Reaction: (14R,15S)-epoxy-(5Z,8Z,11Z)-eicosatrienoate + O2 = (5S)-hydroperoxy-(14R,15S)-epoxy-(6E,8Z,11Z)-eicosatrienoate
Mass and charge balanced.
Compounds:
- (14R,15S)-epoxy-(5Z,8Z,11Z)-eicosatrienoate (MNXM162443; chebi:131965), C20H31O3, charge -1, SMILES CCCCC[C@@H]1O[C@@H]1C/C=C\C/C=C\C/C=C\CCCC(=O)[O-]
- O2 (MNXM735438; chebi:15379), O2, charge 0, SMILES O=O
- (5S)-hydroperoxy-(14R,15S)-epoxy-(6E,8Z,11Z)-eicosatrienoate (MNXM163041; chebi:132067), C20H31O5, charge -1, SMILES CCCCC[C@@H]1O[C@@H]1C/C=C\C/C=C\C=C\[C@H](CCCC(=O)[O-])OO

The same reaction in each source database:
- Rhea 50280: (14R,15S)-epoxy-(5Z,8Z,11Z)-eicosatrienoate + O2 = (5S)-hydroperoxy-(14R,15S)-epoxy-(6E,8Z,11Z)-eicosatrienoate
